# 12,18-Didecarboxysiroheme <=> Fe-coproporphyrin III
KEGG reaction R12001

Equation:
12,18-Didecarboxysiroheme <=> Fe-coproporphyrin III

Compounds:
- Fe-coproporphyrin III (C21284, C36H36FeN4O8)
- 12,18-Didecarboxysiroheme (C21835, C40H44FeN4O12)

Pathways:
- Porphyrin metabolism (map00860)
- Metabolic pathways (map01100)
- Biosynthesis of secondary metabolites (map01110)
- Biosynthesis of cofactors (map01240)

Modules:
- Heme biosynthesis, archaea, siroheme => heme (M00847)

Orthologs:
- Fe-coproporphyrin III synthase (ahbC, K22226)

Comment:
- Fe-coproporphyrin III synthase
- incomplete reaction
